SynGO synapse annotation of Kcnj8
GO-CAM causal activity model. Organism: Rattus norvegicus.
Rationale: Immuno gold labeling of Kir6.1 channels. Fig.1: "We first examined the expression of KATP channels in the hippocampus by immunogold labeling of the Kir6.1 (Fig. 1a) and Kir6.2 (Fig. 1b) subunits. Overall, the labeling shows that both Kir6.1 and Kir6.2 proteins are found on synaptic membranes of terminals and spines as well as in vesicular structures within the synaptic cytoplasm. By comparing the labeling patterns between Kir6.1 and Kir6.2 proteins, we found that the Kir6.1 subunits were located predominantly in the pre-synaptic membrane (active zone), whereas Kir6.2 subunit was most likely to be located in the perisynaptic area of the terminals (Fig. 1c and d). These findings indicate that Kir6.1 proteins in the pre-synaptic terminal are concentrated within the synaptic active zone. ". Experimental description: The post-embedding immuno-gold method has been described (Wang et al. 1998; Zhao et al. 1998). In this study, sections from the CA1 stratum radiatum of the hippocampus of three male Sprague)Dawley rats (37-days old) were studied.
Gene products: Kcnj8

Annotated activities:
1. activity of Kcnj8 [electron microscopy, immunodetection assay: PMID 17883401]
   occurs in: presynaptic active zone membrane (part of glutamatergic synapse (part of hippocampal formation)) [PMID 17883401]